MNXR185010: reaction in the MetaNetX namespace

Reaction: 11-hydroxyvittatine (MNXM1371559) + Flavin (MNXM729101) + H2O (WATER) = Reduced flavin (MNXM728242) + O2 (MNXM735438) + Vittatine (MNXM89014)
Not balanced or not checked.

The same reaction in each source database:
- ModelSEED rxn43185: O2 + Vittatine + Reduced flavin = H2O + H+ + Flavin + 11-hydroxyvittatine
